A lipid-related gene of Macaca mulatta (LIPID MAPS Proteome Database).

The entry described above is ANXA1, annexin A1 (Macaca mulatta).